formate dehydrogenase major subunit
KEGG ortholog K00123
Symbol: fdoG, fdhF, fdwA
EC: 1.17.1.9

## Reactions catalysed
  Formate + NAD+ <=> H+ + CO2 + NADH (R00519)

## Pathways
  Glyoxylate and dicarboxylate metabolism (map00630)
  Methane metabolism (map00680)
  Metabolic pathways (map01100)
  Microbial metabolism in diverse environments (map01120)
  Carbon metabolism (map01200)

## Functional classification
  Enzymes > 1. Oxidoreductases > 1.17  Acting on CH or CH2 groups > 1.17.1  With NAD+ or NADP+ as acceptor > 1.17.1.9  formate dehydrogenase

## Genes in model organisms
  Escherichia coli K-12 MG1655: fdoG
  Bacillus subtilis subsp. subtilis 168: yjgC, yrhE
  Pseudomonas aeruginosa PAO1: fdnG

## Cross-references
  COG: COG0243
  GO: 0008863

## References
  Abaibou H et al. Expression and characterization of the Escherichia coli fdo locus and a possible physiological role for aerobic formate dehydrogenase. J Bacteriol 177:7141-9 (1995) PMID:8522521
